Biosynthesis of hexadehydroastechrome, terezine-D, astechrome in Aspergillus fumigatus Af293

Organism: Aspergillus fumigatus Af293 (NCBI taxon 330879)
Biosynthetic class: NRPS, Type I
Locus: CM000171.1, positions 3423866-3446129. Evidence linking the locus to the compound: Knock-out studies; Gene expression correlated with compound production
Annotation: completeness unknown, quality questionable.

Compounds
hexadehydroastechrome: C60H60FeN9O9, 1106.3863 Da; SMILES C=C(/C=C/C1=CC=CC2=C1NC=C2CC(N3O[Fe](ON4C(CC5=CNC6=C5C=CC=C6/C=C/C(C)=C)=C(N=C(C4=O)C)OC)ON7C(CC8=CNC9=C8C=CC=C9/C=C/C(C)=C)=C(N=C(C7=O)C)OC)=C(N=C(C3=O)C)OC)C; bioactivity: cytotoxic, siderophore
terezine-D: C19H23N3O2, 325.1790 Da; SMILES C[C@@H]1NC(=O)C(CC2=CNC3=C2C=CC=C3CC=C(C)C)NC1=O; database ids npatlas:NPA05625
astechrome: C60H66FeN9O9, 1112.4333 Da; SMILES C/C(C)=C\CC1=CC=CC2=C1NC=C2CC(N3O[Fe](ON4C(CC5=CNC6=C5C=CC=C6C/C=C(C)\C)=C(N=C(C4=O)C)OC)ON7C(CC8=CNC9=C8C=CC=C9C/C=C(C)\C)=C(N=C(C7=O)C)OC)=C(N=C(C3=O)C)OC; bioactivity: siderophore

Genes, in cluster order
hasA (AFUA_3G12890, EAL92294.1; 411 aa, - strand): C6 transcription factor. role: regulation (shown by knock-out)
hasB (AFUA_3G12900, EAL92293.2; 449 aa, + strand): MFS transporter, putative. predicted role: transport
hasC (AFUA_3G12910, EAL92292.1; 433 aa, - strand): O-methyltransferase. role: tailoring (shown by knock-out); EC 2.-.-.-
hasD (AFUA_3G12920, EAL92291.2; 2202 aa, + strand): nonribosomal peptide synthtease. role: scaffold biosynthesis (shown by knock-out); domain order AMP-binding - PP-binding - Condensation_DCL - AMP-binding - PCP - Condensation_LCL - PCP; EC 6.3.2.-
hasE (AFUA_3G12930, EAL92290.2; 472 aa, + strand): dimethylallyl tryptophan synthase. role: tailoring (shown by knock-out); domains dmat; EC 2.5.1.34
hasF (AFUA_3G12940, EAL92289.2; 754 aa, - strand): C6 transcription factor
hasG (AFUA_3G12950, EAL92288.1; 468 aa, - strand): FAD binding domain protein. role: tailoring (shown by knock-out); EC 1.5.3.-
hasH (AFUA_3G12960, EAL92287.1; 550 aa, - strand): cytochrome P450 monooxigenase. role: tailoring (shown by knock-out); domains p450; EC 1.14.-.-

Assembly line
Module 1 on hasD (NRPS type1): condensation (LCL) - adenylation selecting tryptophan [Structure-based inference; Knock-out studies]
Module 2 on hasD (NRPS type1): condensation (Heterocyclization) - adenylation selecting alanine [Structure-based inference]

References: PMID 25386169, PMID 23360537, PMID 7760082